Epigallocatechin gallate enhances human lens epithelial cell survival after UVB irradiation via the mitochondrial signaling pathway
Epigallocatechin gallate enhances human lens epithelial cell survival after UVB irradiation via the mitochondrial signaling pathway. Qiuxin Wu, et al. Mol Med Rep. 2022 Mar;25(3):87. PMC8809122, F9

EGCG inhibits UVB-induced human lens epithelial cell apoptosis through the caspase-dependent pathway and caspase-independent pathway. Δψm, mitochondrial membrane potential; AIF, apoptosis-inducing factor; CAT, catalase; EGCG, epigallocatechin gallate; Endo G, endonuclease G; GSH, glutathione; GSH-Px, GSH peroxidase; SOD, superoxide dismutase; UVB, ultraviolet B.

Possible Homo sapiens genes, matched automatically to the figure's text: BAX, CAT, ENDOG
Possible Mus musculus genes, matched automatically to the figure's text: Bax, Cat, Endog
